Pathway figure: Ingenuity pathways analysis (IPA) of ASS234 (5 μM) treatment
Paper: Upregulation of Antioxidant Enzymes by ASS234, a Multitarget Directed Propargylamine for Alzheimer's Disease Therapy. Eva Ramos, et al. CNS Neurosci Ther. 2016 Sep;22(9):799-802. PMC6492897, Figure 2
Automatic matches of the figure's words to Homo sapiens gene names (unchecked): UNK, KEAP1, JUN, BACH1, MAF, ATF4, VCP, USP14, UBB, CAT, STIP1, GPX2, HERPUD1, CCT7, TXN, CLPP, GSR, EPHX1, GCLC, PPIB, GCLM, ERP29, CBR1

Caption: Ingenuity pathways analysis (IPA) of ASS234 (5 μM) treatment. Nrf2‐mediated oxidative stress response pathway. The genes that are shaded were determined to be significant from the statistical analysis. A solid line represents a direct interaction between the two gene products and a dotted line means there is an indirect interaction. Green represents downregulation, while red depicts upregulation. White represents no tested.
